CARMIL1: pathway-derived functional interactions
Reactome functional interaction network. Organism: Homo sapiens.

- CARMIL1 is functionally linked, without direction, to [same complex, shared input] CAPZA1, CAPZA2, CAPZB.